Phosphatidylcholine biosynthesis in Saccharomyces cerevisiae (strain YJM789) (Baker's yeast)

Class: Phospholipid metabolism

Member: Phosphatidylethanolamine N-methyltransferase, gene CHO2, UniProt A6ZUG8, EC 2.1.1.17
  a 1,2-diacyl-sn-glycero-3-phosphoethanolamine + S-adenosyl-L-methionine = a 1,2-diacyl-sn-glycero-3-phospho-N-methylethanolamine + S-adenosyl-L-homocysteine + H(+) [RHEA:11164]
  Location: Endoplasmic reticulum membrane; Multi-pass membrane protein
  Evidence for the pathway: by sequence model
